MNXR159010: Isocholic acid ABC bile acid transporter

Reaction: Isochenodeoxycholic acid (MNXM1093244) [side 1] + H(+) (MNXM1) [side 2] + ADP (MNXM40333) [side 2] + phosphate (MNXM9) [side 2] = Isochenodeoxycholic acid (MNXM1093244) [side 2] + ATP (MNXM3) [side 2] + H2O (WATER) [side 2]
Mass and charge balanced. Transport between compartments.
Compounds:
- Isochenodeoxycholic acid (MNXM1093244; biggM:isochol)
- H(+) (MNXM1; mnx:PROTON), H, charge 1, SMILES [H+]
- ADP (MNXM40333; chebi:456216), C10H12N5O10P2, charge -3, SMILES NC1=NC=NC2=C1N=CN2[C@@H]1O[C@H](COP(=O)([O-])OP(=O)([O-])[O-])[C@@H](O)[C@H]1O
- phosphate (MNXM9; chebi:43474), HO4P, charge -2, SMILES [H]OP(=O)([O-])[O-]
- ATP (MNXM3; chebi:30616), C10H12N5O13P3, charge -4, SMILES NC1=NC=NC2=C1N=CN2[C@@H]1O[C@H](COP(=O)([O-])OP(=O)([O-])OP(=O)([O-])[O-])[C@@H](O)[C@H]1O
- H2O (WATER; mnx:WATER), H2O, charge 0, SMILES [H]O[H]

The same reaction in each source database:
- BiGG ISOCHOLabc (Isocholic acid ABC bile acid transporter): ADP C10H12N5O10P2 [cytosol] + H+ [cytosol] + Phosphate [cytosol] + Isochenodeoxycholic acid; 3beta,7alpha,12alpha-Trihydroxy-5beta-cholanic acid [extracellular] = ATP C10H12N5O13P3 [cytosol] + H2O H2O [cytosol] + Isochenodeoxycholic acid; 3beta,7alpha,12alpha-Trihydroxy-5beta-cholanic acid [cytosol]
